Organism: Homo sapiens
Source: TCDB, family

Members (2):
- OS9, V9HWD3

Category: Os-9 Quality Control (ERAD) Protein (Os-9)